Complex: Glucose transporter complex 1
Organism: Mus musculus
Complex Portal accession: CPX-3112
Also called: GLUT1 complex; GLUT1
Assembly: Homotetramer

Ubiquitously expressed, class I facilitative glucose transporter found in high levels in erythrocyes and endothelial cells of the brain. Critical regulator of glucose use, storage and the hormonal control of metabolism. May also transport dehydroascorbic acid (By similarity).

Properties: Tetrameric GLUTl is believed to comprise of two dimers of GLUTl (a pseudo-D2 symmetry). Conformationally active regions of each subunit are constrained, resulting in coupled isomerizations and an antiparallel arrangement of sugar binding sites (By similarity). Thus each dimer of the tetramer presents one influx and one efflux site and, when one subunit isomerizes from an efflux to an influx conformation, the second must isomerize from an influx to an efflux conformation and vice versa.

Gene Ontology: glucose binding (GO:0005536); glucose transporter complex (GO:1990350); glucose transmembrane transport (GO:1904659); D-glucose transmembrane transporter activity (GO:0055056)

Components:
- Slc2a1 (Solute carrier family 2, facilitated glucose transporter member 1, UniProt P17809), 4 copies

Rhea reactions: RHEA:60376
Evidence: biological system reconstruction evidence based on orthology evidence used in manual assertion (ECO:0005544)
References: PMID 15449578